Kinetic measurements of one enzymatic reaction
Homo sapiens: thymidine kinase (EC 2.7.1.21), TK2 (O00142). Source: Diverging Substrate Specificity of Pure Human Thymidine Kinases 1 and 2 Against Antiviral Dideoxynucleosides (PMID 2026611).
  forward direction; tissue spleen; rate law Biphasic; pH 8, 22 °C; Vmax/Km(3'-Azido-2',3'-dideoxythymidine) 2.667 l g^-1 s^-1, Km(3'-Azido-2',3'-dideoxythymidine) 2e-07 M, Hill coefficient(3'-Azido-2',3'-dideoxythymidine) 0.4, Km(3'-Azido-2',3'-dideoxythymidine) 9e-05 M, Vmax 5.333e-07 mol s^-1 g^-1, concentration(ATP) 0.0025 M
Homo sapiens: thymidine kinase (EC 2.7.1.21), TK1 (P04183). Source: Diverging Substrate Specificity of Pure Human Thymidine Kinases 1 and 2 Against Antiviral Dideoxynucleosides (PMID 2026611).
  forward direction; tissue lymphocyte; rate law Michaelis-Menten; pH 8, 22 °C; Vmax 8.262e-05 mol s^-1 g^-1, Km(3'-Azido-2',3'-dideoxythymidine) 6e-07 M, concentration(ATP) 0.0025 M, concentration(3'-Azido-2',3'-dideoxythymidine) 0 to 1e-05 M, Vmax/Km(3'-Azido-2',3'-dideoxythymidine) 137.7 l g^-1 s^-1
  forward direction; tissue lymphocyte; inhibited by 3'-Fluoro-2',3'-dideoxythymidine; rate law Competitive inhibition; pH 8, 22 °C; Ki(3'-Fluoro-2',3'-dideoxythymidine) 1.7e-05 M, concentration(3'-Azido-2',3'-dideoxythymidine) 0 to 1e-05 M, concentration(ATP) 0.0025 M
  forward direction; tissue lymphocyte; inhibited by Thymidine; rate law Competitive inhibition; pH 8, 22 °C; Ki(Thymidine) 2e-06 M, concentration(ATP) 0.0025 M, concentration(3'-Azido-2',3'-dideoxythymidine) 0 to 1e-05 M

Reaction: ATP + 3'-Azido-2',3'-dideoxythymidine <-> ADP + 3'-Azido-2',3'-dideoxythymidine 5'-phosphate (SABIO-RK)
MetaNetX Reaction: MNXR131415